Organism: Homo sapiens
Source: PhosphoSitePlus regulatory sites

Modified sites with a known effect (2):
- S208 phosphorylation: RSHTRKIsTLPRANM | domain 7tm_1 | function: receptor desensitization, altered | PMID 12456795
- S280 phosphorylation: PFIYAFRsPELRDAF | function: receptor desensitization, altered; activity, inhibited | PMID 12456795

Protein: MC2R (melanocortin 2 receptor)
Protein type: GPCR, family 1; Membrane protein, integral; Membrane protein, multi-pass; Receptor, GPCR
UniProt: Q01718
